Compound: gamma-Undecalactone
KEGG compound C08571
Also called: 2(3H)-Furanone, 5-heptyldihydro-

[Properties]
- Formula: C11H20O2
- Exact mass: 184.1463
- Mol weight: 184.27

[Cross-references]
- CAS: 104-67-6
- PubChem: 10764
- ChEBI: 10580
- KNApSAcK: C00001329
- NIKKAJI: J1.182G
